Caption: A model proposed for the responses of Puccinellia nuttalliana to NaCl based on root transcriptomic and metabolomic analyses. NaCl is sensed by the salt sensors which triggers cytosolic Ca2+ accumulation in the cytosol. Ca2+ activates SOS3 leading to the formation of SOS3-SOS2 complex. This complex triggers the activation of downstream SOS1. Salt stress induces the activation of NaCl-responsive TFs, important regulators of salt responsive genes. TIPs are down-regulated to slow down water efflux from vacuoles. PIP2;2 is up-regulated to lower resistance of plasma membrane to water influx into the cytoplasm and transport of Na+ ions. Several antiporters, NHX, HKT, SOS1, PIP2;2, AKT, HAK, CNGG, and NSCC are differentially expressed to facilitate intra- and intercellular K+ and Na+ homeostasis in Puccinellia nuttalliana under salt stress. Na+ transport across the plasma membrane driven by the H+ gradient occurred by plant proton pumps, H+-ATPase and V-ATPase. Na+ is sensed by sensors leading to the enhanced accumulation of ROS. The function of proline accumulation under salt stress is to provide osmotic adjustment and scavenging of ROS. Dopamine improves the antioxidant capacity by scavenging ROS, regulate the expression of SOS1 and activating Ca2+signaling pathway. Phosphatidychlines increased for membrane lipid remodeling to regulate fluid and ion permeability and maintain membrane integrity under saline environment. Salt stress elevates the level of PA, a direct activator of MPK6. MPK6 e is involved in regulating ethylene biosynthesis and phosphorylation of SOS1. Amino Acid Permease3 (AAP3) plays a potential role in the uptake and distribution of amino acids. L-Proline transport through plasma membrane is achieved L-proline transporter (ProT2). SOS—salt overly sensitive, PIP-Plasma membrane intrinsic protein, NHX—sodium/proton antiporters, PM-ATPase—plasma membrane ATPase, V-ATPase—vacuolar H ATPase, V-PPase—vacuolar pyrophosphatase, HKT—high affinity potassium transporter, HAK—high affinity K+ transporter, AKT—Arabidopsis K+ Transporter, ROS—reactive oxygen species, ATP—adenosine tryphosphate, ADP—adenosine diphosphate, TF—transcription factor. CNGC—cyclic nucleotide-gated cation channel; NSCC—non-selective cationic channel, PIP—plasma membrane intrinsic protein, ROS—reactive oxygen species. PA—phosphatidic acid, ABA—Abscisic acid. Phosphatidychlines increased to for membrane lipid remodeling to regulate fluid and ions permeability and maintain membrane integrity. Transcript upregulation denoted by red and downregulation by blue.
Paper: Transcriptome and Metabolome Analyses Reveal Potential Salt Tolerance Mechanisms Contributing to Maintenance of Water Balance by the Halophytic Grass Puccinellia nuttalliana. Maryamsadat Vaziriyeganeh, et al. Front Plant Sci. 2021;12:760863. PMC8586710, F12
Pathway figure: Transcriptome and Metabolome Analyses Reveal Potential Salt Tolerance Mechanisms Contributing to Maintenance of Water Balance by the Halophytic Grass Puccinellia nuttalliana
